hydrodidemethylasterriquinone D (cpd35432) in ModelSEED biochemistry

formula C22H18N2O4, charge 0, mass 372.379; SMILES O=C1C(O)C(c2c[nH]c3ccccc23)C(=O)C(O)C1c1c[nH]c2ccccc12; InChIKey OEZDJCBNYSRNHB-UHFFFAOYSA-N

MetaCyc CPD-16848

Consumed in:
- 2 NAD + hydrodidemethylasterriquinone D => 2 NADH + 2 H+ + 3,6-dihydroxy-2,5-diindol-3'-yl-1,4-benzoquinone (rxn42608)
- 2 H+ + DMAPP + Acceptor + hydrodidemethylasterriquinone D <=> H2O + PPi + Donor-H2 + ochrindole D (rxn46215)